Signaling pathways impinging on autophagy
Involvement of autophagy in ovarian cancer: a working hypothesis. Claudia Peracchio, et al. J Ovarian Res. 2012;5:22-22. PMC3506510, Figure 2

Signaling pathways impinging on autophagy. The scheme illustrates the network of the principal kinases involved in the regulation of autophagy. Essentially, growth factors activate the mTORC1 complex (trough the inhibition of the TSC1/TSC2 complex), and this results in the inhibition of the ULK1(ATG1) complex and prevents the induction of autophagy. The abundance of aminoacids also results in down-regulation of this pathway through the inhibition of the Ras-Mek-Erk pathway, and by direct activation of mTOR through the RagA/B GTPases complex (not shown in the scheme). The lipid-kinase activity of PTEN prevents the activation of the Akt-mTOR pathway, and therefore removes the tonic inhibition of autophagy exerted by this pathway. This tonic inhibition can be also removed artificially by pharmacologic inhibition of mTOR with Rapamycin. Hypoxia and mitochondrial oxidative stress inhibit mTOR through the action of AMPk on the TSC1/TSC2 complex. Starvation (amino acid deprivation) activates the JNK pathway, which ends with the phosphorylation of bcl-2, thus allowing the formation of the autophagy interactome. Once activated, Vps34 produces PI3P, which acts as a platform for other autophagy proteins involved in autophagosomal membrane nucleation and elongation. A genotoxic stress activates p53 and other transcription factors (e.g., TFEB) that promote the synthesis of autophagy proteins (e.g., DRAM, UVRAG, cathepsin D). However, high levels of cytoplasmic p53 (localized in the endoplasmic reticulum) result in the inhibition of autophagosome formation.

Automatic matches of the figure's words to Homo sapiens gene names (unchecked): PTEN, MTOR, RICTOR, TSC1, TSC2, RHEB
